RHEA:26059: [methylamine--corrinoid protein] Co-methyltransferase

Enzyme classification: EC 2.1.1.248, [methylamine--corrinoid protein] Co-methyltransferase
Equation: Co(I)-[methylamine-specific corrinoid protein] + methylamine + H(+) = methyl-Co(III)-[methylamine-specific corrinoid protein] + NH4(+)
Left side:
- Co(I)-[methylamine-specific corrinoid protein]: GENERIC:11121; reactive part Co(+) (CHEBI:85033)
- methylamine [methylammonium]: CHEBI:59338; formula CH6N, charge 1; SMILES C[NH3+]
- H(+) [hydron]: CHEBI:15378; formula H, charge 1; SMILES [H+]
Right side:
- methyl-Co(III)-[methylamine-specific corrinoid protein]: GENERIC:11120; reactive part methyl-Co(III) (CHEBI:85035)
- NH4(+) [ammonium]: CHEBI:28938; formula H4N, charge 1; SMILES [NH4+]
Reaction SMILES (left to right): [Co+].C[NH3+].[H+]>>C[Co+2].[H][N+]([H])([H])[H]
Status: approved, chemically balanced.
Gene Ontology function: GO:0043852 monomethylamine methyltransferase activity
Cross-references: MetaCyc RXN-8098; KEGG R10014
Comment: As the precise nature of the corrinoid is not known, it has not been included in the reactive part of the [methylamine-specific corrinoid protein] macromolecule.

Enzymes curated in Swiss-Prot (8 proteins, 4 organisms):
- Methanosarcina barkeri: mtmB1, Monomethylamine methyltransferase MtmB1 (O30642; experimental; PMID:9195968); mtmB2, Monomethylamine methyltransferase MtmB2 (Q9P9L4)
- Methanosarcina acetivorans (strain ATCC 35395 / DSM 2834 / JCM 12185 / C2A): mtmB1, Monomethylamine methyltransferase MtmB1 (P58865); mtmB2, Monomethylamine methyltransferase MtmB2 (P58866)
- Methanosarcina barkeri (strain Fusaro / DSM 804): mtmB2, Monomethylamine methyltransferase MtmB2 (P0C0W3); mtmB3, Monomethylamine methyltransferase MtmB3 (P0C0W4); mtmB1, Monomethylamine methyltransferase MtmB1 (Q46E72)
- Methanosarcina mazei (strain ATCC BAA-159 / DSM 3647 / Goe1 / Go1 / JCM 11833 / OCM 88) (Methanosarcina frisia): mtmB1, Monomethylamine methyltransferase MtmB (P58969)

Literature: PMID:15450490, PMID:9642198, PMID:9195968
